Dimethylallyl diphosphate biosynthesis in Anoxybacillus flavithermus (strain DSM 21510 / WK1)

Class: Isoprenoid biosynthesis

Sub-pathway: dimethylallyl diphosphate from (2E)-4-hydroxy-3-methylbutenyl diphosphate
Step 1 of 1: 4-hydroxy-3-methylbut-2-enyl diphosphate reductase, gene ispH (Aflv_0861), UniProt B7GH78, EC 1.17.7.4
  isopentenyl diphosphate + 2 oxidized [2Fe-2S]-[ferredoxin] + H2O = (2E)-4-hydroxy-3-methylbut-2-enyl diphosphate + 2 reduced [2Fe-2S]-[ferredoxin] + 2 H(+) [RHEA:24488]
  dimethylallyl diphosphate + 2 oxidized [2Fe-2S]-[ferredoxin] + H2O = (2E)-4-hydroxy-3-methylbut-2-enyl diphosphate + 2 reduced [2Fe-2S]-[ferredoxin] + 2 H(+) [RHEA:24825]
  Cofactors: [4Fe-4S] cluster
  Function: Catalyzes the conversion of 1-hydroxy-2-methyl-2-(E)-butenyl 4-diphosphate (HMBPP) into a mixture of isopentenyl diphosphate (IPP) and dimethylallyl diphosphate (DMAPP). Acts in the terminal step of the DOXP/MEP pathway for isoprenoid precursor biosynthesis.
  Evidence for the pathway: by sequence model
